Organism: Homo sapiens

Regulation collected from pathway and interaction resources:
1. Binding partners, no direction known: ZNF446 [HuRI, IntAct; PMID 30886144, 32296183]

Intercellular roles and location: intracellular

Target: ZNF483
Identifier: Q6P088